cis-19-C42oyl-ACP (cpd16922) in ModelSEED biochemistry

formula C53H101N2O8PRS, charge -1, mass 957.0

Formed in:
- 10 NADH + 10 NADPH + 20 H+ + 10 Malonyl-acyl-carrierprotein- + cis-19-docosanoyl-ACP <=> 10 H2O + 10 NAD + 10 NADP + 10 CO2 + 10 ACP + cis-19-C42oyl-ACP (rxn13453)
Consumed in:
- NADPH + H+ + Malonyl-acyl-carrierprotein- + cis-19-C42oyl-ACP <=> H2O + NADP + CO2 + ACP + cis-19-cis-41-C44oyl-ACP (rxn13436)